Glyoxylate Metabolism in Lactiplantibacillus plantarum
Subsystem of Goffin2010_L_plantarum_Metabolism (BioModels MODEL1011090000), a genome-scale metabolic model of Lactiplantibacillus plantarum. It holds 1 reaction and 1 gene.

reaction | equation | compartment | EC | gene rule | PMID
GLYCK: glycerate kinase | ATP + R Glycerate -> 3 Phospho D glycerate + ADP + H | cytosol | 2.7.1.31 | lp_3266 | -